methyl gallate
Mus musculus, Comparative Toxicogenomics Database, MeSH C052082

Methyl gallate results in increased expression of protein:
- Nfe2l2 (PMID 27777014)
- Tnf (PMID 32112863)

Methyl gallate results in increased expression of mRNA:
- Hmox1 (PMID 27777014)

Methyl gallate results in decreased expression of protein:
- Il10 (PMID 32112863)

Interactions in context:
- methyl gallate results in increased expression of [IL12A protein binds to IL12B protein] (PMID 32112863)

Effects on cell and tissue processes:
- methyl gallate results in increased negative regulation of cell population proliferation, in Macrophages, Cell Line, Tumor (PMID 32112863)
- methyl gallate results in increased positive regulation of lysosome organization, in Macrophages, Cell Line, Tumor (PMID 32112863)
- methyl gallate results in increased positive regulation of nitric oxide biosynthetic process, in Macrophages, Cell Line, Tumor (PMID 32112863)
- methyl gallate results in increased positive regulation of phagocytosis, in Macrophages, Cell Line, Tumor (PMID 32112863)
- methyl gallate results in increased positive regulation of reactive oxygen species biosynthetic process, in Macrophages, Cell Line, Tumor (PMID 32112863)
- methyl gallate results in decreased urea cycle, in Macrophages, Cell Line, Tumor (PMID 32112863)
